Reaction: (3R)-3-hydroxyacyl-CoA:NADP+ oxidoreductase
KEGG reaction R01779

Equation
(3R)-3-Hydroxyacyl-CoA + NADP+ <=> 3-Oxoacyl-CoA + NADPH + H+

Compounds
NADPH (C00005, C21H30N7O17P3)
NADP+ (C00006, C21H29N7O17P3)
H+ (C00080, H)
3-Oxoacyl-CoA (C00264, C24H37N7O18P3SR)
(3R)-3-Hydroxyacyl-CoA (C01086, C24H39N7O18P3SR)

Substrate-product pairs
NADPH / NADP+ (RC00001)
3-Oxoacyl-CoA / (3R)-3-Hydroxyacyl-CoA (RC00103)

Enzymes
acetoacetyl-CoA reductase (EC 1.1.1.36)

Orthologs
acetoacetyl-CoA reductase (phbB, K00023)

Cross-references
RHEA: 22259
